MNXR179143: Cardiolipin synthetase

Reaction: CMP + Cardiolipin = cdpdag_BS + Phosphatidylglycerol
Not balanced or not checked.
Compounds:
- CMP (MNXM1103302; chebi:60377), C9H12N3O8P, charge -2, SMILES NC1=NC(=O)N([C@@H]2O[C@H](COP(=O)([O-])[O-])[C@@H](O)[C@H]2O)C=C1
- Cardiolipin (MNXM731150; seedM:cpd12801), C13H16O17P2*4, charge -2, SMILES [*]C(=O)OC[C@H](COP(=O)([O-])OCC(O)COP(=O)([O-])OC[C@@H](COC([*])=O)OC([*])=O)OC([*])=O
- cdpdag_BS (MNXM497057; seedM:cpd29685)
- Phosphatidylglycerol (MNXM725992; seedM:cpd11652), C8H12O10P*2, charge -1, SMILES [*]C(=O)OC[C@H](COP(=O)([O-])OC[C@@H](O)CO)OC([*])=O

The same reaction in each source database:
- ModelSEED rxn30102 (Cardiolipin synthetase; CRD1): Phosphatidylglycerol + cdpdag_BS = CMP + Cardiolipin
